Nitrogen metabolism in Rhodococcus jostii (strain RHA1)

Class: Nitrogen metabolism

Member: Peroxynitrite isomerase 2, gene RHA1_ro04852, UniProt Q0S749, EC 5.99.-.-
  peroxynitrite => nitrate [RHEA:63116]
  Cofactors: heme b
  Function: Heme-binding protein able to scavenge peroxynitrite and to protect free L-tyrosine against peroxynitrite-mediated nitration, by acting as a peroxynitrite isomerase that converts peroxynitrite to nitrate. Therefore, this protein likely plays a role in peroxynitrite sensing and in the detoxification of reactive nitrogen and oxygen species (RNS and ROS, respectively). Is able to bind nitric oxide (NO) in vitro, but may act as a sensor of peroxynitrite levels in vivo.
  Evidence for the pathway: by sequence model
Member: Peroxynitrite isomerase 1, gene RHA1_ro05653, UniProt Q0S4V4, EC 5.99.-.-
  peroxynitrite => nitrate [RHEA:63116]
  Cofactors: heme b
  Function: Heme-binding protein able to scavenge peroxynitrite and to protect free L-tyrosine against peroxynitrite-mediated nitration, by acting as a peroxynitrite isomerase that converts peroxynitrite to nitrate. Therefore, this protein likely plays a role in peroxynitrite sensing and in the detoxification of reactive nitrogen and oxygen species (RNS and ROS, respectively). Is able to bind nitric oxide (NO) in vitro, but may act as a sensor of peroxynitrite levels in vivo.
  Evidence for the pathway: by sequence model
